Nsdhl (MGI:MGI:1099438)
Organism: Mus musculus
Type: Gene Ontology causal activity model

Annotated activities:
- Nsdhl acts causally upstream of or within smoothened signaling pathway [genetic interaction: PMID 17028112]
- Nsdhl acts causally upstream of or within labyrinthine layer blood vessel development (results in development of extraembryonic component) [mutant phenotype: PMID 17028112]
- Nsdhl acts causally upstream of or within cholesterol metabolic process [mutant phenotype: PMID 10369263]
- Nsdhl acts causally upstream of or within hair follicle development (results in development of hair follicle) [mutant phenotype: PMID 4435359]